Dietary Fats, Unsaturated
Homo sapiens, Comparative Toxicogenomics Database, MeSH D004042

Interactions in context:
- TNF gene polymorphism affects the abundance of Dietary Fats, Unsaturated (PMID 17823444)
